Organism: Homo sapiens
Source: PhosphoSitePlus regulatory sites

Modified sites with a known effect (1):
- K495 sumoylation: LGGLRPIkIEPEDLD | function: protein degradation; molecular association, regulation | protein binding: PIAS2 (induced); ZMYM5 (induced) | PMID 23145142

Protein: GTF2IRD1 (GTF2I repeat domain containing 1)
Protein type: DNA-binding
UniProt: Q9UHL9
